# LTC4S
Type: protein
Organism: Homo sapiens
Identifier: Q16873
Protein name: Leukotriene C4 synthase

Curated causal relations that act on it:
- RPS6KB1 (Ribosomal protein S6 kinase beta-1) down-regulates the activity of LTC4S by phosphorylation at Ser36 (ARRAFRVsPPLTTGP).
  Evidence (PMID 27365393; in vitro): Here, we identified Ser(36) as the major p70S6k phosphorylation site, along with a low frequency site at Thr(40), using an in vitro phosphorylation assay combined with mass spectrometry. Cellular LTC4S activity is suppressed by PKC-mediated phosphorylation, and recently a downstream p70S6k was shown to play an important role in this process.
- NfKb-p65/p50 (complex: NFKB1, RELA) represses the expression of LTC4S by transcriptional regulation (indirect).
  Evidence (PMID 12574384; Homo sapiens, mononuclear phagocyte): activation of NF-kappaB and p50/p65 overexpression down-regulated the LTC(4) synthase gene. LPS down-regulates cysteinyl LT release and LTC(4) synthase gene expression in mononuclear phagocytes by an NF-kappaB-mediated mechanism.